# DDB1- and CUL4-associated factor 10
KEGG ortholog K11802
Symbol: DCAF10

Functional classification:
KEGG Orthology (KO) > Brite Hierarchies > Protein families: genetic information processing > Ubiquitin system
Ubiquitin system > Ubiquitin ligases (E3) > Multi subunit type E3 > Cul4 complex > Target recognizing subunit (DCAF)

Genes in model organisms:
Homo sapiens (human): DCAF10
Mus musculus (house mouse): Dcaf10
Drosophila melanogaster (fruit fly): CG1523
Rattus norvegicus (rat): Dcaf10
Danio rerio (zebrafish): dcaf10

References:
Jin J et al. A family of diverse Cul4-Ddb1-interacting proteins includes Cdt2, which is required for S phase destruction of the replication factor Cdt1. Mol Cell 23:709-21 (2006) doi:10.1016/j.molcel.2006.08.010
